Probable diguanylate cyclase DgcQ (gene DGCQ, UniProt Q5PLI4, HMDBP12696); also called DGC, Cellulose synthesis regulatory protein

Organism: Salmonella enterica subsp. enterica serovar Paratyphi A str. ATCC 9150
EC: 2.7.7.65
Specific function: Catalyzes the synthesis of cyclic-di-GMP (c-di-GMP) via the condensation of 2 GTP molecules (By similarity). Cyclic-di-GMP is a second messenger which controls cell surface-associated traits in bacteria. Involved in the regulation of cellulose production (By similarity).
Domains: GGDEF (PF00990), CHASE7 (PF17151)

Pathways:
3',5'-cyclic di-GMP biosynthesis; bacterial cellulose biosynthesis

Gene Ontology:
Biological process: cellulose biosynthetic process
Cellular component: plasma membrane; integral to membrane
Molecular function: metal ion binding; diguanylate cyclase activity; GTP binding

References:
PMID 15531882